An enzyme

## Reaction
- Preferential cleavage: Tyr!, Phe!, Leu!
- little action on Trp-!

This enzyme is metridin.
EC 3.4.21.3
Class: Hydrolases > Acting on peptide bonds (peptidases) > Serine endopeptidases
Also called: Metridium proteinase A; sea anemone protease A; sea anemone proteinase A

## Comment
- Digestive enzyme from the sea anemone Metridium senile.

## History
- EC 3.4.21.3 created 1972

## References
- Gibson D and Dixon GH. Chymotrypsin-like proteases from the sea anemone, Metridium senile. Nature 222:753-6 (1969) PMID:4389140
- Stevenson KJ et al. Amino acid analyses of chymotrypsin-like proteases from the sea anemone (Metridium senile). Can J Biochem 52:93-100 (1974) PMID:4150616
